PRR23B (Homo sapiens): relations recorded in Comparative Toxicogenomics Database

PRR23B is affected by Resveratrol [PMID 23557933]; aflatoxin B1 [PMID 27153756]; benzo[a]pyrene [PMID 27901495]; permethrin [PMID 37047231].